Possible Homo sapiens genes, matched automatically to the figure's text: MYD88, CARD11, BCL10, TRAF6, IK, BIRC2, PTS

Caption: Translocations affecting the NF-κB activation pathway. (a) Signaling from the TLR, IL-1R, and antigen receptor activates the canonical NF-κB pathway, which is characterized by activation of the IKK complex, phosphorylation, and degradation of IκB. TNFAIP3 is a negative regulator. (b) t(1;14)(p22;q32) results in the nuclear overexpression of the BCL10 protein. It is believed to form oligomers through its CARD domain and so it triggers MALT1 oligomerization and aberrant NF-κB activation. (c) t(14;18)(q32;q21) causes overexpression of MALT1. It is thought that it oligomerizes through interaction with BCL10 causing NF-κB activation. (d) t(11;18)(q21;q21), the BIR domain of the BIRC2-MALT1, mediates self-oligomerization leading to an activation of NF-κB. TLR: Toll-like receptor; IL-1R: interleukin-1 receptor; BCR: B cell receptor; TCR: T cell receptor; RIP1: receptor interacting protein 1; TRAF: TNF-associated factor; TAK1: transforming growth factor beta activated kinase 1; TAB: TAK binding protein; IKK: inhibitor of NF-κB kinase; IκB: inhibitor of NF-κB.
Paper: Molecular Pathogenesis of MALT Lymphoma. Katharina Troppan, et al. Gastroenterol Res Pract. 2015;2015:102656. PMC4397421, F1
Pathway figure: Translocations affecting the NFKB activation pathway
